Curated chemical-gene interactions, Comparative Toxicogenomics Database (part 6 of 6)
Organism: Danio rerio

- [the compound results in increased abundance of Particulate Matter] which results in increased expression of SLC25A15A mRNA (PMID 34057650)
- [the compound results in increased abundance of Particulate Matter] which results in increased expression of SLC25A33 mRNA (PMID 34057650)
- [the compound results in increased abundance of Particulate Matter] which results in increased expression of SLC25A34 mRNA (PMID 34057650)
- [the compound results in increased abundance of Particulate Matter] which results in decreased expression of SLC25A3A mRNA (PMID 34057650)
- [the compound results in increased abundance of Particulate Matter] which results in increased expression of SLC25A4 protein (PMID 34057650)
- [the compound results in increased abundance of Particulate Matter] which results in increased expression of SLC25A43 mRNA (PMID 34057650)
- [the compound results in increased abundance of Particulate Matter] which results in increased expression of SLC25A47A mRNA (PMID 34057650)
- [the compound results in increased abundance of Particulate Matter] which results in increased expression of SLC25A48 mRNA (PMID 34057650)
- [the compound results in increased abundance of Particulate Matter] which results in increased expression of SLC27A2A protein (PMID 34057650)
- [the compound results in increased abundance of Particulate Matter] which results in increased expression of SLC35D1B mRNA (PMID 34057650)
- [the compound results in increased abundance of Particulate Matter] which results in decreased expression of SLC3A2A mRNA (PMID 36371460)
- [the compound results in increased abundance of Particulate Matter] which results in decreased expression of SLC43A3A mRNA (PMID 34057650)
- [the compound results in increased abundance of Particulate Matter] which results in increased expression of SLC51A mRNA (PMID 34057650)
- [the compound results in increased abundance of Particulate Matter] which results in decreased expression of SLC5A8L mRNA (PMID 34057650)
- [the compound results in increased abundance of Particulate Matter] which results in increased expression of SLC6A11A mRNA (PMID 34057650)
- [the compound results in increased abundance of Particulate Matter] which results in decreased expression of SLC6A11B mRNA (PMID 36371460)
- [the compound results in increased abundance of Particulate Matter] which results in decreased expression of SLC6A1A protein (PMID 34057650)
- [the compound results in increased abundance of Particulate Matter] which results in decreased expression of SLC6A1B mRNA (PMID 36371460)
- [the compound results in increased abundance of Particulate Matter] which results in decreased expression of SLC7A10B mRNA (PMID 36371460)
- [the compound results in increased abundance of Particulate Matter] which results in increased expression of SLC9A2 mRNA (PMID 34057650)
- [the compound results in increased abundance of Particulate Matter] which results in decreased expression of SMAD2 protein (PMID 34057650)
- [the compound results in increased abundance of Particulate Matter] which results in decreased expression of SMARCD3A protein (PMID 34057650)
- [the compound results in increased abundance of Particulate Matter] which results in increased expression of SMPD2A protein (PMID 34057650)
- [the compound results in increased abundance of Particulate Matter] which results in decreased expression of SMTNB protein (PMID 34057650)
- [the compound results in increased abundance of Particulate Matter] which results in decreased expression of SNCB mRNA (PMID 36371460)
- [the compound results in increased abundance of Particulate Matter] which results in decreased expression of SNCGA mRNA (PMID 36371460)
- [the compound results in increased abundance of Particulate Matter] which results in decreased expression of SNCGA protein (PMID 34057650)
- [the compound results in increased abundance of Particulate Matter] which results in increased expression of SNX10A mRNA (PMID 34057650)
- [the compound results in increased abundance of Particulate Matter] which results in decreased expression of SNX19A mRNA (PMID 34057650)
- [the compound results in increased abundance of Particulate Matter] which results in decreased expression of SOUL3 protein (PMID 34057650)
- [the compound results in increased abundance of Particulate Matter] which results in increased expression of SOX19B mRNA (PMID 34057650)
- [the compound results in increased abundance of Particulate Matter] which results in decreased expression of SOX9B mRNA (PMID 34057650)
- [the compound results in increased abundance of Particulate Matter] which results in increased expression of SPARC mRNA (PMID 36371460)
- [the compound results in increased abundance of Particulate Matter] which results in decreased expression of SPTAN1 protein (PMID 34057650)
- [the compound results in increased abundance of Particulate Matter] which results in increased expression of SQLEA mRNA (PMID 34057650)
- [the compound results in increased abundance of Particulate Matter] which results in increased expression of SQOR mRNA (PMID 34057650)
- [the compound results in increased abundance of Particulate Matter] which results in increased expression of SQOR protein (PMID 34057650)
- [the compound results in increased abundance of Particulate Matter] which results in increased expression of SQSTM1 mRNA (PMID 34057650)
- [the compound results in increased abundance of Particulate Matter] which results in increased expression of SRD5A2A mRNA (PMID 34057650)
- [the compound results in increased abundance of Particulate Matter] which results in decreased expression of SRFA protein (PMID 34057650)
- [the compound results in increased abundance of Particulate Matter] which results in increased expression of SRGN mRNA (PMID 36371460)
- [the compound results in increased abundance of Particulate Matter] which results in decreased expression of SRSF5A protein (PMID 34057650)
- [the compound results in increased abundance of Particulate Matter] which results in increased expression of SST1.1 mRNA (PMID 36371460)
- [the compound results in increased abundance of Particulate Matter] which results in decreased expression of STAR mRNA (PMID 36371460)
- [the compound results in increased abundance of Particulate Matter] which results in increased expression of STAT1B mRNA (PMID 34057650)
- [the compound results in increased abundance of Particulate Matter] which results in increased expression of STEEP1 protein (PMID 34057650)
- [the compound results in increased abundance of Particulate Matter] which results in increased expression of STK17AL mRNA (PMID 34057650)
- [the compound results in increased abundance of Particulate Matter] which results in increased expression of STK35 mRNA (PMID 34057650)
- [the compound results in increased abundance of Particulate Matter] which results in increased expression of STX11B.1 mRNA (PMID 34057650)
- [the compound results in increased abundance of Particulate Matter] which results in decreased expression of SUB1A protein (PMID 34057650)
- [the compound results in increased abundance of Particulate Matter] which results in decreased expression of SUB1B protein (PMID 34057650)
- [the compound results in increased abundance of Particulate Matter] which results in decreased expression of SUGT1 protein (PMID 34057650)
- [the compound results in increased abundance of Particulate Matter] which results in decreased expression of SULT1ST2 protein (PMID 34057650)
- [the compound results in increased abundance of Particulate Matter] which results in decreased expression of SULT1ST6 protein (PMID 34057650)
- [the compound results in increased abundance of Particulate Matter] which results in decreased expression of SULT2ST2 protein (PMID 34057650)
- [the compound results in increased abundance of Particulate Matter] which results in increased expression of SULT2ST3 mRNA (PMID 34057650)
- [the compound results in increased abundance of Particulate Matter] which results in increased expression of SULT6B1 mRNA (PMID 34057650, 36371460)
- [the compound results in increased abundance of Particulate Matter] which results in increased expression of SULT6B1 protein (PMID 34057650)
- [the compound results in increased abundance of Particulate Matter] which results in decreased expression of SUPT4H1 protein (PMID 34057650)
- [the compound results in increased abundance of Particulate Matter] which results in decreased expression of SVILA protein (PMID 34057650)
- [the compound results in increased abundance of Particulate Matter] which results in increased expression of SXPH mRNA (PMID 34057650)
- [the compound results in increased abundance of Particulate Matter] which results in increased expression of SYCN.2 mRNA (PMID 36371460)
- [the compound results in increased abundance of Particulate Matter] which results in decreased expression of SYNM protein (PMID 34057650)
- [the compound results in increased abundance of Particulate Matter] which results in decreased expression of SYNRG protein (PMID 34057650)
- [the compound results in increased abundance of Particulate Matter] which results in increased expression of SYT7B mRNA (PMID 34057650)
- [the compound results in increased abundance of Particulate Matter] which results in decreased expression of TAGLN3A protein (PMID 34057650)
- [the compound results in increased abundance of Particulate Matter] which results in increased expression of TAT mRNA (PMID 34057650)
- [the compound results in increased abundance of Particulate Matter] which results in increased expression of TATDN1 mRNA (PMID 34057650)
- [the compound results in increased abundance of Particulate Matter] which results in decreased expression of TBL1XR1A protein (PMID 34057650)
- [the compound results in increased abundance of Particulate Matter] which results in decreased expression of TBL3 protein (PMID 34057650)
- [the compound results in increased abundance of Particulate Matter] which results in decreased expression of TCF7L2 protein (PMID 34057650)
- [the compound results in increased abundance of Particulate Matter] which results in decreased expression of TCIMA mRNA (PMID 34057650)
- [the compound results in increased abundance of Particulate Matter] which results in decreased expression of TCNBA mRNA (PMID 36371460)
- [the compound results in increased abundance of Particulate Matter] which results in decreased expression of TCNBA protein (PMID 34057650)
- [the compound results in increased abundance of Particulate Matter] which results in increased expression of TCNBB mRNA (PMID 34057650)
- [the compound results in increased abundance of Particulate Matter] which results in decreased expression of TDH2 mRNA (PMID 34057650)
- [the compound results in increased abundance of Particulate Matter] which results in decreased expression of TDH2 protein (PMID 34057650)
- [the compound results in increased abundance of Particulate Matter] which results in decreased expression of TDRD3 protein (PMID 34057650)
- [the compound results in increased abundance of Particulate Matter] which results in increased expression of TEFA mRNA (PMID 34057650)
- [the compound results in increased abundance of Particulate Matter] which results in increased expression of TESCB mRNA (PMID 34057650)
- [the compound results in increased abundance of Particulate Matter] which results in increased expression of TFA mRNA (PMID 36371460)
- [the compound results in increased abundance of Particulate Matter] which results in increased expression of TFB1M mRNA (PMID 34057650)
- [the compound results in increased abundance of Particulate Matter] which results in decreased expression of TH protein (PMID 34057650)
- [the compound results in increased abundance of Particulate Matter] which results in decreased expression of TH2 mRNA (PMID 34057650)
- [the compound results in increased abundance of Particulate Matter] which results in increased expression of THY1 mRNA (PMID 34057650, 36371460)
- [the compound results in increased abundance of Particulate Matter] which results in increased expression of TIMM29 protein (PMID 34057650)
- [the compound results in increased abundance of Particulate Matter] which results in increased expression of TLCD1 mRNA (PMID 34057650)
- [the compound results in increased abundance of Particulate Matter] which results in decreased expression of TLCD5B mRNA (PMID 34057650)
- [the compound results in increased abundance of Particulate Matter] which results in increased expression of TMED10 protein (PMID 34057650)
- [the compound results in increased abundance of Particulate Matter] which results in increased expression of TMEM14CB mRNA (PMID 34057650)
- [the compound results in increased abundance of Particulate Matter] which results in increased expression of TMPRSS13A mRNA (PMID 34057650)
- [the compound results in increased abundance of Particulate Matter] which results in increased expression of TMPRSS13B mRNA (PMID 34057650)
- [the compound results in increased abundance of Particulate Matter] which results in decreased expression of TNN protein (PMID 34057650)
- [the compound results in increased abundance of Particulate Matter] which results in decreased expression of TNNI2A.1 protein (PMID 34057650)
- [the compound results in increased abundance of Particulate Matter] which results in increased expression of TNNI2B.2 mRNA (PMID 36371460)
- [the compound results in increased abundance of Particulate Matter] which results in decreased expression of TNXBA protein (PMID 34057650)
- [the compound results in increased abundance of Particulate Matter] which results in decreased expression of TOM1L2 protein (PMID 34057650)
- [the compound results in increased abundance of Particulate Matter] which results in decreased expression of TOMM5 protein (PMID 34057650)
- [the compound results in increased abundance of Particulate Matter] which results in decreased expression of TOMM6 protein (PMID 34057650)
- [the compound results in increased abundance of Particulate Matter] which results in decreased expression of TOX2 protein (PMID 34057650)
- [the compound results in increased abundance of Particulate Matter] which results in decreased expression of TP53BP1 protein (PMID 34057650)
- [the compound results in increased abundance of Particulate Matter] which results in decreased expression of TPM4A protein (PMID 34057650)
- [the compound results in increased abundance of Particulate Matter] which results in decreased expression of TPM4B protein (PMID 34057650)
- [the compound results in increased abundance of Particulate Matter] which results in decreased expression of TPMA protein (PMID 34057650)
- [the compound results in increased abundance of Particulate Matter] which results in increased expression of TPMT.1 mRNA (PMID 34057650)
- [the compound results in increased abundance of Particulate Matter] which results in decreased expression of TPPP3 protein (PMID 34057650)
- [the compound results in increased abundance of Particulate Matter] which results in increased expression of TRIM108 mRNA (PMID 34057650)
- [the compound results in increased abundance of Particulate Matter] which results in decreased expression of TRMT1 protein (PMID 34057650)
- [the compound results in increased abundance of Particulate Matter] which results in increased expression of TRPV1 mRNA (PMID 34057650)
- [the compound results in increased abundance of Particulate Matter] which results in increased expression of TRUB1 mRNA (PMID 34057650)
- [the compound results in increased abundance of Particulate Matter] which results in increased expression of TSC22D3 mRNA (PMID 34057650)
- [the compound results in increased abundance of Particulate Matter] which results in increased expression of TSPO mRNA (PMID 34057650)
- [the compound results in increased abundance of Particulate Matter] which results in increased expression of TSTD1 protein (PMID 34057650)
- [the compound results in increased abundance of Particulate Matter] which results in increased expression of TTBK2B protein (PMID 34057650)
- [the compound results in increased abundance of Particulate Matter] which results in decreased expression of TTC19 protein (PMID 34057650)
- [the compound results in increased abundance of Particulate Matter] which results in decreased expression of TTC8 protein (PMID 34057650)
- [the compound results in increased abundance of Particulate Matter] which results in increased expression of TTR mRNA (PMID 34057650)
- [the compound results in increased abundance of Particulate Matter] which results in decreased expression of TUBA1B protein (PMID 34057650)
- [the compound results in increased abundance of Particulate Matter] which results in decreased expression of TUBB2 protein (PMID 34057650)
- [the compound results in increased abundance of Particulate Matter] which results in increased expression of TXN mRNA (PMID 34057650)
- [the compound results in increased abundance of Particulate Matter] which results in decreased expression of U2AF2A protein (PMID 34057650)
- [the compound results in increased abundance of Particulate Matter] which results in increased expression of UAP1 mRNA (PMID 34057650)
- [the compound results in increased abundance of Particulate Matter] which results in decreased expression of UBA3 protein (PMID 34057650)
- [the compound results in increased abundance of Particulate Matter] which results in decreased expression of UBA52 mRNA (PMID 36371460)
- [the compound results in increased abundance of Particulate Matter] which results in decreased expression of UBE2E3 protein (PMID 34057650)
- [the compound results in increased abundance of Particulate Matter] which results in decreased expression of UBE2L3B protein (PMID 34057650)
- [the compound results in increased abundance of Particulate Matter] which results in decreased expression of UBL5 protein (PMID 34057650)
- [the compound results in increased abundance of Particulate Matter] which results in decreased expression of UCMAB protein (PMID 34057650)
- [the compound results in increased abundance of Particulate Matter] which results in increased expression of UCP2 mRNA (PMID 34057650, 36371460)
- [the compound results in increased abundance of Particulate Matter] which results in increased expression of UCP3 mRNA (PMID 34057650)
- [the compound results in increased abundance of Particulate Matter] which results in increased expression of UEVLD mRNA (PMID 34057650)
- [the compound results in increased abundance of Particulate Matter] which results in increased expression of UGT1A1 mRNA (PMID 34057650)
- [the compound results in increased abundance of Particulate Matter] which results in increased expression of UGT1A1 protein (PMID 34057650)
- [the compound results in increased abundance of Particulate Matter] which results in increased expression of UGT1A7 mRNA (PMID 34057650)
- [the compound results in increased abundance of Particulate Matter] which results in increased expression of UGT1A7 protein (PMID 34057650)
- [the compound results in increased abundance of Particulate Matter] which results in increased expression of UGT1B1 mRNA (PMID 34057650)
- [the compound results in increased abundance of Particulate Matter] which results in increased expression of UGT1B1 protein (PMID 34057650)
- [the compound results in increased abundance of Particulate Matter] which results in increased expression of UGT1B5 mRNA (PMID 36371460)
- [the compound results in increased abundance of Particulate Matter] which results in increased expression of UGT2A4 mRNA (PMID 34057650)
- [the compound results in increased abundance of Particulate Matter] which results in increased expression of UGT2A4 protein (PMID 34057650)
- [the compound results in increased abundance of Particulate Matter] which results in increased expression of UGT2B1 protein (PMID 34057650)
- [the compound results in increased abundance of Particulate Matter] which results in increased expression of UGT5A1 mRNA (PMID 34057650)
- [the compound results in increased abundance of Particulate Matter] which results in increased expression of UGT5A2 mRNA (PMID 34057650)
- [the compound results in increased abundance of Particulate Matter] which results in decreased expression of UNC119B protein (PMID 34057650)
- [the compound results in increased abundance of Particulate Matter] which results in decreased expression of UNKL protein (PMID 34057650)
- [the compound results in increased abundance of Particulate Matter] which results in decreased expression of UOX mRNA (PMID 36371460)
- [the compound results in increased abundance of Particulate Matter] which results in increased expression of UPP1 mRNA (PMID 34057650)
- [the compound results in increased abundance of Particulate Matter] which results in increased expression of UQCC5 mRNA (PMID 34057650)
- [the compound results in increased abundance of Particulate Matter] which results in decreased expression of UQCRC2B protein (PMID 34057650)
- [the compound results in increased abundance of Particulate Matter] which results in decreased expression of UQCRQ mRNA (PMID 36371460)
- [the compound results in increased abundance of Particulate Matter] which results in increased expression of URAH mRNA (PMID 34057650)
- [the compound results in increased abundance of Particulate Matter] which results in decreased expression of URP2 mRNA (PMID 36371460)
- [the compound results in increased abundance of Particulate Matter] which results in increased expression of URP2 mRNA (PMID 34057650)
- [the compound results in increased abundance of Particulate Matter] which results in decreased expression of USF1L protein (PMID 34057650)
- [the compound results in increased abundance of Particulate Matter] which results in decreased expression of USF2 protein (PMID 34057650)
- [the compound results in increased abundance of Particulate Matter] which results in decreased expression of VAMP2 protein (PMID 34057650)
- [the compound results in increased abundance of Particulate Matter] which results in decreased expression of VASPB protein (PMID 34057650)
- [the compound results in increased abundance of Particulate Matter] which results in decreased expression of VAV3B mRNA (PMID 34057650)
- [the compound results in increased abundance of Particulate Matter] which results in increased expression of VCANB protein (PMID 34057650)
- [the compound results in increased abundance of Particulate Matter] which results in increased expression of VIP mRNA (PMID 34057650)
- [the compound results in increased abundance of Particulate Matter] which results in decreased expression of VIT protein (PMID 34057650)
- [the compound results in increased abundance of Particulate Matter] which results in decreased expression of VPS36 protein (PMID 34057650)
- [the compound results in increased abundance of Particulate Matter] which results in increased expression of VTG2 protein (PMID 34057650)
- [the compound results in increased abundance of Particulate Matter] which results in increased expression of VTG3 protein (PMID 34057650)
- [the compound results in increased abundance of Particulate Matter] which results in increased expression of VTG5 protein (PMID 34057650)
- [the compound results in increased abundance of Particulate Matter] which results in increased expression of VTG6 protein (PMID 34057650)
- [the compound results in increased abundance of Particulate Matter] which results in increased expression of VTG7 protein (PMID 34057650)
- [the compound results in increased abundance of Particulate Matter] which results in decreased expression of VWA11 protein (PMID 34057650)
- [the compound results in increased abundance of Particulate Matter] which results in increased expression of VWF mRNA (PMID 34057650)
- [the compound results in increased abundance of Particulate Matter] which results in decreased expression of WDR54 protein (PMID 34057650)
- [the compound results in increased abundance of Particulate Matter] which results in decreased expression of WNT4B mRNA (PMID 34057650)
- [the compound results in increased abundance of Particulate Matter] which results in decreased expression of YJEFN3 protein (PMID 34057650)
- [the compound results in increased abundance of Particulate Matter] which results in decreased expression of ZCCHC8 protein (PMID 34057650)
- [the compound results in increased abundance of Particulate Matter] which results in decreased expression of ZMP:0000000760 protein (PMID 34057650)
- [the compound results in increased abundance of Particulate Matter] which results in increased expression of ZNF395B mRNA (PMID 34057650)
- [the compound results in increased abundance of Particulate Matter] which results in decreased expression of ZNF830 protein (PMID 34057650)

Effects on cell and tissue processes:
- [the compound results in increased abundance of Particulate Matter] which results in decreased microglial cell activation, in Microglia (PMID 36371460)
- nilotinib inhibits the reaction [[the compound results in increased abundance of Particulate Matter] which results in increased negative regulation of neurogenesis], in Embryo, Nonmammalian, Neurons (PMID 32298450)
- [the compound results in increased abundance of Particulate Matter] which results in increased negative regulation of neurogenesis, in Embryo, Nonmammalian, Neurons (PMID 32298450)
- [the compound results in increased abundance of Particulate Matter] which affects regulation of autophagy, in Embryo, Nonmammalian, Neurons (PMID 32298450)
- 2-(1,3-dimethyl-2,6-dioxo-1,2,3,6-tetrahydro-7H-purin-7-yl)-N-(4-isopropylphenyl)acetamide inhibits the reaction [the compound affects swimming behavior] (PMID 29048608)
- the compound affects swimming behavior (PMID 29048608)
- [the compound results in increased abundance of Particulate Matter] which results in decreased swimming behavior, in Embryo, Nonmammalian, Neurons (PMID 32298450)

Compound: Vehicle Emissions (MeSH D001335)
